TNFRSF11B
Organism: Homo sapiens
Identifier: O00300
Protein name: Tumor necrosis factor receptor superfamily member 11B

Regulation collected from pathway and interaction resources:
1. TNFSF11 (Tumor necrosis factor ligand superfamily member 11) activates TNFRSF11B [CellChatDB, CellPhoneDB, CellTalkDB, DLRP, EMBRACE, Fantom5, HINT, HPMR, HPRD, ICELLNET, IntAct, KEGG, NetPath, Ramilowski2015, SIGNOR, STRING, UniProt, Wang, connectomeDB2020, iTALK; PMID 11733492, 12221720, 9520411, 9568710, 22664871, 11239407, 14741739]
2. TNFSF10 (Tumor necrosis factor ligand superfamily member 10) activates TNFRSF11B [CellPhoneDB, CellTalkDB, DLRP, EMBRACE, Fantom5, HPRD, ICELLNET, Ramilowski2015, UniProt, Wang, connectomeDB2020, iTALK; PMID 12221720, 9520411, 11239407, 122]
3. EGF (Pro-epidermal growth factor) acts on TNFRSF11B [Cellinker; PMID 32589946]
4. FN1 (Fibronectin) acts on TNFRSF11B [CellTalkDB, Cellinker, EMBRACE, Fantom5, HPRD, Ramilowski2015, connectomeDB2020, iTALK; PMID 15799029]
5. GPC1 (Glypican-1) acts on TNFRSF11B [Cellinker; PMID 32589946]
6. GPC3 (Glypican-3) acts on TNFRSF11B [Cellinker; PMID 32589946]
7. GPC4 (Glypican-4) acts on TNFRSF11B [Cellinker; PMID 32589946]
8. HAPLN1 (Hyaluronan and proteoglycan link protein 1) acts on TNFRSF11B [Cellinker, Wojtowicz2020; PMID 32822567]
9. IL7R (Interleukin-7 receptor subunit alpha) acts on TNFRSF11B [Cellinker; PMID 32589946]
10. LTF (Lactotransferrin) acts on TNFRSF11B [Cellinker, Wojtowicz2020; PMID 32822567]
11. SIGLEC7 (Sialic acid-binding Ig-like lectin 7) acts on TNFRSF11B [Cellinker, Wojtowicz2020; PMID 32822567]
12. SIGLEC9 (Sialic acid-binding Ig-like lectin 9) acts on TNFRSF11B [Cellinker, Wojtowicz2020; PMID 32822567]
13. SLITRK1 (SLIT and NTRK-like protein 1) acts on TNFRSF11B [Cellinker; PMID 32589946]
14. THBS1 (Thrombospondin-1) acts on TNFRSF11B [CellTalkDB, Cellinker, Fantom5, HPRD, Ramilowski2015, connectomeDB2020, iTALK; PMID 15799029]
15. TNFSF13 (Tumor necrosis factor ligand superfamily member 13) acts on TNFRSF11B [CellTalkDB, Cellinker, Fantom5, HPRD, Ramilowski2015, connectomeDB2020, iTALK; PMID 10706119]
16. VTN (Vitronectin) acts on TNFRSF11B [CellTalkDB, Cellinker, EMBRACE, Fantom5, HPRD, Ramilowski2015, connectomeDB2020, iTALK; PMID 15799029]
17. VWF (von Willebrand factor) acts on TNFRSF11B [CellTalkDB, Cellinker, Fantom5, HPRD, ICELLNET, Ramilowski2015, connectomeDB2020, iTALK; PMID 15799029]
18. Signalling regulators without a cited paper, each activates TNFRSF11B: BMPR1A, IL13, IL4, KLK3, MAPK1, PDGFA, PNPLA2, SMAD1, TNF [Wang]
19. Signalling regulators without a cited paper, each inhibits TNFRSF11B: FGF2, PPARG, PTH, TGFB1 [Wang]
20. PPARG (Peroxisome proliferator-activated receptor gamma) represses transcription of TNFRSF11B [GEREDB, RegNetwork, TRED, TRRUST, DoRothEA confidence A; PMID 11485016, 12056809, 20150512]
21. CTNNB1 (Catenin beta-1) induces transcription of TNFRSF11B [NTNU.Curated, TFactS; PMID 16326388, 18676739]
22. EBF2 (Transcription factor COE2) induces transcription of TNFRSF11B [ExTRI, GEREDB, NTNU.Curated; PMID 16326388, 19671856]
23. NFKB1 complex induces transcription of TNFRSF11B [ExTRI, HTRI; PMID 12364326, 18226221]
24. NFKB1+NFKB2 complex induces transcription of TNFRSF11B [ExTRI, HTRI; PMID 12364326, 18226221]
25. NFKB1+REL complex induces transcription of TNFRSF11B [ExTRI, HTRI; PMID 12364326, 18226221]
26. NFKB1+RELA complex induces transcription of TNFRSF11B [ExTRI, HTRI; PMID 12364326, 18226221]
27. NFKB1+RELB complex induces transcription of TNFRSF11B [ExTRI, HTRI; PMID 12364326, 18226221]
28. NFKB2 complex induces transcription of TNFRSF11B [ExTRI, HTRI; PMID 12364326, 18226221]
29. NFKB2+REL complex induces transcription of TNFRSF11B [ExTRI, HTRI; PMID 12364326, 18226221]
30. NFKB2+RELA complex induces transcription of TNFRSF11B [ExTRI, HTRI; PMID 12364326, 18226221]
31. NFKB2+RELB complex induces transcription of TNFRSF11B [ExTRI, HTRI; PMID 12364326, 18226221]
32. REL complex induces transcription of TNFRSF11B [ExTRI, HTRI; PMID 12364326, 18226221]
33. RELA complex induces transcription of TNFRSF11B [ExTRI, HTRI; PMID 12364326, 18226221]
34. RELA+RELB complex induces transcription of TNFRSF11B [ExTRI, HTRI; PMID 12364326, 18226221]
35. RELB complex induces transcription of TNFRSF11B [ExTRI, HTRI; PMID 12364326, 18226221]
36. REL+RELA complex induces transcription of TNFRSF11B [ExTRI, HTRI; PMID 12364326, 18226221]
37. REL+RELB complex induces transcription of TNFRSF11B [ExTRI, HTRI; PMID 12364326, 18226221]
38. SMAD1 (SMAD family member 1) induces transcription of TNFRSF11B [GEREDB, RegNetwork, TRED, TRRUST, DoRothEA confidence A; PMID 11139569, 14672939]
39. CREB5 (Cyclic AMP-responsive element-binding protein 5) represses transcription of TNFRSF11B [SIGNOR, TRRUST, DoRothEA confidence D; PMID 21132541]
40. ESR1 (Estrogen receptor) induces transcription of TNFRSF11B [GEREDB, PAZAR, RegNetwork, TRED, DoRothEA confidence A; PMID 11356664]
41. HOXC8 (Homeobox protein Hox-C8) induces transcription of TNFRSF11B [RegNetwork, TRED, TRRUST, DoRothEA confidence A; PMID 11139569]
42. LEF1 (Lymphoid enhancer-binding factor 1) induces transcription of TNFRSF11B [ExTRI, NTNU.Curated; PMID 16326388]
43. NOTCH1 (Neurogenic locus notch homolog protein 1) induces transcription of TNFRSF11B [TFactS; PMID 12411305]
44. RBPJ (Recombining binding protein suppressor of hairless) induces transcription of TNFRSF11B [TFactS; PMID 12411305]
45. RELA (Transcription factor p65) induces transcription of TNFRSF11B [HTRI, HTRIdb, DoRothEA confidence D; PMID 18226221]
46. SMAD2 (SMAD family member 2) induces transcription of TNFRSF11B [TFactS; PMID 11451955]
47. SMAD4 (SMAD family member 4) induces transcription of TNFRSF11B [ReMap, TFactS, DoRothEA confidence A; PMID 11451955]
48. TCF7L2 (Transcription factor 7-like 2) induces transcription of TNFRSF11B [HOCOMOCO, TFactS, DoRothEA confidence A; PMID 18676739]

Intercellular roles and location: adhesion, cell adhesion, cell surface, cell surface ligand, extracellular, matrix adhesion, plasma membrane, plasma membrane transmembrane, receptor, secreted
NetPath pathways: Receptor activator of nuclear factor kappa-B ligand (RANKL)